# Coniferyl acetate
KEGG compound C20225

[Properties]
* Formula: C12H14O4
* Exact mass: 222.0892
* Mol weight: 222.24

[Reactions]
* Isoeugenol + Acetate + NADP+ <=> Coniferyl acetate + NADPH + H+ (R09931, EC 1.1.1.319)
* Coniferyl acetate + NADPH + H+ <=> Eugenol + NADP+ + Acetate (R10248, EC 1.1.1.318)
* Coniferyl alcohol + Acetyl-CoA <=> Coniferyl acetate + CoA (R10253, EC 2.3.1.-)

[Pathways]
* Phenylpropanoid biosynthesis (map00940)

[Cross-references]
* PubChem: 163311968
